Ubiquitin regulations on mTOR signaling components
Control of mTOR Signaling by Ubiquitin. Yao Jiang, et al. Oncogene. 2019 May;38(21):3989-4001. PMC6621562, F1

This is a cartoon illustration of key mTOR signaling pathway members, their cellular localization and reported ubiquitin-mediated regulations. The red half circle indicates degradation-oriented ubiquitination, the blue half circle indicates non-degradation-oriented ubiquitination, and the gray half circle indicates ubiquitination with unknown function.

Automatic matches of the figure's words to Homo sapiens gene names (unchecked): PTEN, RICTOR, PHLPP1, IRS1, MTOR, DEPTOR, SGK1, SH3BP4, FLCN, DEPDC5, NPRL2, RHEB, NPRL3, KPTN, ITFG2, CASTOR1, SZT2, ATG13, ULK1, TFEB, PDK1, RAC1, TBC1D7, TSC2, TSC1
